Text mining of the figure suggests these Homo sapiens genes: MTOR, ULK1, TSC1, TSC2, RHEB, ATG13
Text mining of the figure suggests these Mus musculus genes: Mtor, Ulk1, Tsc1, Tsc2, Rheb, Atg13

Caption: The models for mammalian target of rapamycin (mTOR) behaviors on autophagic signaling pathway activation during osteoclast differentiation and formation. (A) Osteoprotegerin (OPG) is a decoy receptor for the RANKL and competitively inhibit osteoclasts differentiation and maturation through blocking the interaction between RANKL and RANK. (B) OPG inhibits osteoclastogenesis and bone resorption by enhancing autophagy through activating AMPK/mTOR/p70S6K signaling pathway. OPG activates AMP‐activated protein kinase (AMPK) and downstream tuberous sclerosis complex 2 (TSC2). Activated AMPK inhibits mTOR through either phosphorylating Raptor on mTOR or promoting TSC1/TSC2 complex formation to inhibit Ras homolog enriched in brain (Rheb), which can induce mTOR activation. Reduction of activated mTOR activate autophagy indirectly by nonactivated 70‐kDa ribosomal protein S6 kinase (p70S6K). (C) The AMPK/mTOR/UNC-51 like autophagy activating kinase 1 (ULK1) signaling pathway mediated autophagy is involved in the regulation of energy metabolism in osteoclastogenesis. Under high glucose condition, activated mTOR phosphorylates ULK1 at Ser757, which inhibits the interaction between ULK1 and AMPK, to suppress autophagy. Under glucose starvation conditions when energy supply is exhausted, activated AMPK phosphorylates TSC2 and Raptor, which inhibits the activation of mTOR, then signal transduction from AMPK to ULK1 is restored. AMPK phosphorylates and activates ULK1 at multiple residues (Ser317 and Ser777), the activated ULK1/mATG13/FIP200 protein kinase complex lead to autophagy.
Paper: The Role of Autophagy and Mitophagy in Bone Metabolic Disorders. Shuai Wang, et al. Int J Biol Sci. 2020;16(14):2675-2691. PMC7415419, F5
Pathway figure: Models for mammalian target of rapamycin (mTOR) behaviors on autophagic signaling pathway activation during osteoclast differentiation and formation
